ELANE: pathway-derived functional interactions
Reactome functional interaction network. Organism: Homo sapiens.

ELANE acts on [activation] PLAUR.
ELANE acts on [catalysis] GSDMD, MMP1, MMP8, NID1.
ELANE is acted on by [expression control] LEF1, SPI1.
ELANE is functionally linked, without direction, to [same complex, shared input] NOTCH2NLA.